Relations of Homo sapiens 15(S)-HPETE(1-) in Recon X, through Pathway Commons
The pairs below are inferred automatically from reactions and complexes. Any citations are for those, not for the pair itself.

15(S)-HPETE(1-) is produced from 14,15-DiHETE [PMID 10224163]; arachidonate [PMID 11839751].
15(S)-HPETE(1-) is used to produce 14,15-DiHETE [PMID 10224163]; hydrogen peroxide [PMID 9870464, 11323741].